B23-NPM3 complex
Mus musculus, CORUM

NPM3 interacts with Nucleophosmin to inhibit ribosome biogenesis.

Functions: ribosome biogenesis
Purification: two hybrid
Reference: PMID 15596447

Subunits (2):
- Npm1 (nucleophosmin 1): Nucleophosmin
- Npm3 (nucleoplasmin 3): Nucleoplasmin-3
